Glycine biosynthesis in Shouchella clausii (strain KSM-K16) (Alkalihalobacillus clausii)

Class: Amino-acid biosynthesis

Sub-pathway: glycine from L-serine
Step 1 of 1: Serine hydroxymethyltransferase, gene glyA (ABC3863), UniProt Q5WB66, EC 2.1.2.1
  (6R)-5,10-methylene-5,6,7,8-tetrahydrofolate + glycine + H2O = (6S)-5,6,7,8-tetrahydrofolate + L-serine [RHEA:15481]
  Cofactors: pyridoxal 5'-phosphate
  Location: Cytoplasm
  Function: Catalyzes the reversible interconversion of serine and glycine with tetrahydrofolate (THF) serving as the one-carbon carrier. This reaction serves as the major source of one-carbon groups required for the biosynthesis of purines, thymidylate, methionine, and other important biomolecules. Also exhibits THF-independent aldolase activity toward beta-hydroxyamino acids, producing glycine and aldehydes, via a retro-aldol mechanism.
  Evidence for the pathway: by sequence model
